A biosynthetic gene cluster
Organism: Streptococcus mutans B04Sm5 (NCBI taxon 1225197)
Biosynthetic class: PKS; NRPS, Type I
Locus: NZ_ALYY01000026.1, positions 29680-42300. Evidence linking the locus to the compound: Gene expression correlated with compound production
Annotation: completeness complete, quality questionable.

Genes, in cluster order
mucI (B900_RS0101610, WP_002277502.1; 598 aa, - strand): multi efflux pump, transporter. role: transport (shown by knock-out)
mucH (B900_RS0101615, WP_002277501.1; 180 aa, + strand): TetR, AcrR family transcriptional regulator. role: regulation (shown by knock-out)
mucG (B900_RS0101620, WP_002283497.1; 180 aa, - strand): TetR  family transcriptional regulator. role: regulation (shown by knock-out)
mucF (B900_RS0101625, WP_002277499.1; 167 aa, + strand): aminoacylase
mucE (B900_RS0101630, WP_002283498.1; 913 aa, - strand): PKS. role: scaffold biosynthesis; domain order PKS_KS(Hybrid-KS) - PP-binding - Thioesterase
mucD (B900_RS0101635, WP_002308266.1; 1024 aa, - strand): NRPS, A-domain Leucine. role: scaffold biosynthesis; domain order Condensation_LCL - AMP-binding - PCP
mucC (B900_RS0101640, WP_002277496.1; 148 aa, - strand): Putative C-acetyltransferase. role: tailoring
mucB (B900_RS0101645, WP_002277495.1; 403 aa, - strand): Thiolase
mucA (B900_RS0101650, WP_002277494.1; 359 aa, - strand): Hydroxymethyl-glutaryl-CoA synthase. predicted role: biosynthetic, additional

Assembly line
Module 2 on mucE (PKS trans at): ketosynthase - thioesterase - ACP

References: PMID 25576609, PMID 31906623, PMID 11010877, PMID 31413323

This cluster makes mutanocyclin (MIBiG BGC0002058).

Compounds
mutanocyclin: SMILES CC(=O)C1=C(O)[C@@H](CC(C)C)NC1=O; database ids npatlas:NPA027195